Pathway: protoheme biosynthesis
Organism: Bacillus velezensis (strain DSM 23117 / BGSC 10A6 / LMG 26770 / FZB42) (Bacillus amyloliquefaciens subsp. plantarum)

Class: Porphyrin-containing compound metabolism

Member: Coproheme decarboxylase, gene chdC (RBAM_034860), UniProt A7Z9Y9, EC 1.3.98.5
  Fe-coproporphyrin III + 2 H2O2 + 2 H(+) => heme b + 2 CO2 + 4 H2O [RHEA:56516]
  Fe-coproporphyrin III + H2O2 + H(+) => harderoheme III + CO2 + 2 H2O [RHEA:57940]
  harderoheme III + H2O2 + H(+) => heme b + CO2 + 2 H2O [RHEA:57944]
  Cofactors: Fe-coproporphyrin III
  Function: Involved in coproporphyrin-dependent heme b biosynthesis. Catalyzes the decarboxylation of Fe-coproporphyrin III (coproheme) to heme b (protoheme IX), the last step of the pathway. The reaction occurs in a stepwise manner with a three-propionate intermediate.
  Evidence for the pathway: by sequence model
